Reaction: 50 glycerophosphatidylethanolamine + Acyl phosphatidylglycerol (E.coli) = Acyl-glycerophosphoethanolamine (E.coli) + Phosphatidylglycerol (Ecoli)
Not balanced or not checked.
Compounds:
- glycerophosphatidylethanolamine (MNXM1364224; chebi:52330), C5H14NO6P, charge 0, SMILES NCCOP(=O)(O)OCC(O)CO
- Acyl phosphatidylglycerol (E.coli) (MNXM5599; biggM:apg_EC)
- Acyl-glycerophosphoethanolamine (E.coli) (MNXM4432; biggM:agpe_EC)
- Phosphatidylglycerol (Ecoli) (MNXM90562; biggM:pg_EC)

The same reaction in each source database:
- BiGG: Sn-Glycero-3-phosphoethanolamine + 0.02 Acyl phosphatidylglycerol (E.coli) = 0.02 Phosphatidylglycerol (Ecoli) + 0.02 Acyl-glycerophosphoethanolamine  (E.coli)

Names: Lysophospholipase L (acyl transfer to phosphatidylglycerol)

Source identifiers: BiGG LPLIPA4
MetaNetX MNXR143193
